Text mining of the figure suggests these Homo sapiens genes: CXCR4, TSG101, CD4, PTEN, EZH2, FOXP3, MTOR

Caption: The PI3K/AKT pathway is involved in HIV-1 pathogenesis. The PI3K/Akt pathway plays a central role in HIV-1 pathogenesis by regulating several molecular axes both at cellular and viral levels. The PI3K/Akt pathway is activated by several viral proteins. It is involved in the regulation of the immune control of infection and cell survival. The activation of the PI3K/Akt pathway by viral proteins induces an increase in cell survival and an inhibition of the immune response to the infection. The PI3K/Akt axis interferes with HIV latency and reactivation, favors viral entry and participates in the increased viral spread.
Paper: CounterAKTing HIV: Toward a “Block and Clear” Strategy?. Sébastien Pasquereau, et al. Front Cell Infect Microbiol. 2022;12:827717. PMC8856111, F1
Pathway figure: CounterAKTing HIV: Toward a “Block and Clear” Strategy?
